Golga1 (MGI:MGI:1924149)
Organism: Mus musculus
Type: Gene Ontology causal activity model

Annotated activities:
- Golga1 has no recorded biological process [no data found: GO_REF:0000015]
Other statements:
- Golga1 (located in Golgi apparatus) [direct assay: PMID 14645249]
- Golga1 (located in trans-Golgi network) [direct assay: PMID 24239381]